Caption: ComP autophosphorylates in response to binding the quorum-sensing signal ComX and subsequently phosphorylates ComA. ComA∼P drives transcription of the srfA operon that in turn triggers the expression of late-stage competence genes. RapC, RapF, and RapH inhibit the binding of ComA to its target promoters, repressing the induction of genetic competence. Mature Phr peptides are generated proteolytically from pro-Phr proteins during export. The Spo0K permease (not pictured) imports Phr peptides into the cytoplasm where they antagonize Rap protein function. H, histidine; D, aspartic acid; P, phosphoryl group.
Paper: Structural Basis of Response Regulator Inhibition by a Bacterial Anti-Activator Protein. Melinda D. Baker, et al. PLoS Biol. 2011 Dec;9(12):e1001226. PMC3246441, Figure 1
Pathway figure: Structural Basis of Response Regulator Inhibition by a Bacterial Anti-Activator Protein
